Category: Ankylosing spondylitis
Organism: Homo sapiens
Source: DisGeNet, disease

Members (11):
- ANO6, ANTXR2, CARD9, ERAP1, HLA-B, IL12B, IL1R2, IL23R, PTGER4, RUNX3, TBKBP1